piclamilast
Homo sapiens, Comparative Toxicogenomics Database, MeSH C087566

Interactions in context:
- CYP2B6 protein results in increased metabolism of piclamilast (PMID 12464242)
